A KEGG ortholog group

## Reactions catalysed
  Protein lysine + S-Adenosyl-L-methionine <=> Protein N6-methyl-L-lysine + S-Adenosyl-L-homocysteine (R03875)
  S-Adenosyl-L-methionine + Protein N6-methyl-L-lysine <=> S-Adenosyl-L-homocysteine + Protein N6,N6-dimethyl-L-lysine (R04866)
  S-Adenosyl-L-methionine + Protein N6,N6-dimethyl-L-lysine <=> S-Adenosyl-L-homocysteine + Protein N6,N6,N6-trimethyl-L-lysine (R04867)

## Pathways
  Lysine degradation (map00310)
  Metabolic pathways (map01100)
  Transcriptional misregulation in cancer (map05202)

## Diseases
  Neurodevelopmental disorder with histone modification defect (H02803)

## Functional classification
  KEGG Orthology (KO) > Brite Hierarchies > Protein families: genetic information processing > Chromosome and associated proteins
  Enzymes > 2. Transferases > 2.1  Transferring one-carbon groups > 2.1.1  Methyltransferases > 2.1.1.360  this ortholog
  Chromosome and associated proteins > Eukaryotic type > Histone modification proteins > HMTs (histone methyltransferases) > HKMTs (histone lysine methyltransferases)
  Chromosome and associated proteins > Eukaryotic type > Histone modification proteins > HMT complexes > Dot1-containing complex

This ortholog is [histone H3]-lysine79 N-trimethyltransferase.
KEGG ortholog K11427
Symbol: DOT1L, DOT1
EC: 2.1.1.360

## Genes in model organisms
  Homo sapiens (human): DOT1L
  Mus musculus (house mouse): Dot1l
  Drosophila melanogaster (fruit fly): gpp
  Caenorhabditis elegans (nematode): dot-1.2, dot-1.4, dot-1.3, dot-1.1
  Saccharomyces cerevisiae (budding yeast): DOT1
  Rattus norvegicus (rat): Dot1l
  Danio rerio (zebrafish): dot1l

## Cross-references
  GO: 0031151

## References
  Barry ER et al. Targeting DOT1L action and interactions in leukemia: the role of DOT1L in transformation and development. Expert Opin Ther Targets 14:405-18 (2010) doi:10.1517/14728221003623241
  San-Segundo PA and Roeder GS. Role for the silencing protein Dot1 in meiotic checkpoint control. Mol Biol Cell 11:3601-15 (2000) doi:10.1091/mbc.11.10.3601
